A lipid-related gene of Rattus norvegicus (LIPID MAPS Proteome Database).

Reactome pathways: Metabolism; Pyruvate metabolism; Pyruvate metabolism and Citric Acid (TCA) cycle; Regulation of pyruvate dehydrogenase (PDH) complex; The citric acid (TCA) cycle and respiratory electron transport
GO function: ATP binding (IEA); protein serine/threonine kinase activity (IEA); pyruvate dehydrogenase (acetyl-transferring) kinase activity (IEA)
GO process: cellular response to fatty acid (IEA); cellular response to glucose stimulus (IMP); hypoxia-inducible factor-1alpha signaling pathway (IEA); peptidyl-serine phosphorylation (IEA); peroxisome proliferator activated receptor signaling pathway (IEA); regulation of acetyl-CoA biosynthetic process from pyruvate (IEA); regulation of glucose metabolic process (IEA); regulation of reactive oxygen species metabolic process (IEA)
GO component: mitochondrion (IEA)
Domains: Branched-chain alpha-ketoacid dehydrogenase kinase/Pyruvate dehydrogenase kinase, N-terminal; Histidine kinase-like ATPase, C-terminal domain; Signal transduction histidine kinase, core

Together, these records describe Pdk3, pyruvate dehydrogenase kinase, isozyme 3 (Rattus norvegicus).